Pathway figure: miR-206/133b Cluster: A Weapon against Lung Cancer?
Paper: miR-206/133b Cluster: A Weapon against Lung Cancer?. Jing-Yu Pan, et al. Mol Ther Nucleic Acids. 2017 Sep 15;8:442-449. PMC5542379, F2
Candidate Homo sapiens genes, from OCR of the figure and alias matching: GPD2, TKT, SAMD3, G6PD, TRIB2, BCL2
Candidate Mus musculus genes, from OCR of the figure and alias matching: Mir206, Gpd2, Tkt, Samd3, Trib2, Bcl2

Caption: miR-206 Associates with Various Genes Mediating NSCLC Cell ProliferationNRF2 could decrease miR-206 expression, while miR-206 was able to repress the pentose phosphate pathway genes (G6PD, PGD, TKT, and GPD2), reducing pentose phosphate pathway-related NADPH production and ribose synthesis and then giving rise to blockage of lung cancer cell proliferation. In addition, TGF-β1 enabled miR-206 to decline, whereas restoration of miR-206 significantly suppressed the level of Samd3 and TRIB2, leading to inhibit proliferation. However, miR-206 also directly repressed Bcl2 and c-Met expression, contributing to inhibition of cell proliferation in lung cancer.
